Organism: Homo sapiens

Regulation collected from pathway and interaction resources:
- Signalling regulators without a cited paper, each activates [this complex]: H2AX [KEGG-MEDICUS]

Intercellular roles and location: intracellular

Target: ATM+H2AX+MDC1+MRE11+NBN+RAD50
Identifier: complex of O60934_P16104_P49959_Q13315_Q14676_Q92878